(-)-Maackiain (cpd07388) in ModelSEED biochemistry

formula C16H12O5, charge 0, mass 284.0; SMILES Oc1ccc2c(c1)OC[C@H]1c3cc4c(cc3O[C@@H]21)OCO4; InChIKey HUKSJTUUSUGIDC-ZBEGNZNMSA-N

Synonyms: (6aR,12aR)-3-hydroxy-8,9-methylenedioxypterocarpane; (6aR,12aR)-6a,12a-dihydro-6H-[1,3]dioxolo[5,6][1]benzofuro[3,2-c]chromen-3-ol; Inermin; Inermine

KEGG C10502; MetaCyc CPD-3631; ChEBI 99

Formed in:
- NADPH + H+ + (-)-Sophorol => H2O + NADP + (-)-Maackiain (rxn07566, EC 1.1.1.246)
- (3R)-3-(6-hydroxy-2H-1,3-benzodioxol-5-yl)-3,4-dihydro-2H-1-benzopyran-4,7-diol => H2O + (-)-Maackiain (rxn44632)
Consumed in:
- UDP-glucose + (-)-Maackiain => UDP + H+ + Trifolirhizin (rxn07567, EC 2.4.1.170)
- (-)-Maackiain => Trifolirhizin (rxn07570)
- (-)-Maackiain <=> (+)-Maackiain (rxn23766)
- (-)-Maackiain + UDP-GLUCOSE => UDP + H+ + Trifolirhizin (rxn23928, EC 2.4.1.170)
- beta-D-Glucose + (-)-Maackiain => H2O + Trifolirhizin (rxn23931)
- NADPH + H+ + (-)-Maackiain <=> NADP + 7,2'-dihydroxy-4',5'-methylenedioxyisoflavan (rxn41156)
- D-Glucose + (-)-Maackiain => H2O + Trifolirhizin (rxn45247)
- O2 + H+ + (-)-Maackiain + NADH-P-OR-NOP <=> H2O + NAD-P-OR-NOP + 1alpha-hydroxy-maackiain (rxn46545)